Benzoate degradation pathway (EAWAG Biocatalysis/Biodegradation Database)

This pathway was completed by Jingfeng Feng, University of Minnesota.
Benzoate is a colorless or light yellow transparent liquid with very faint floral odor. It is an excellent solvent of synthetic musks and vanillin, and a fixative in bouguet perfumes. Benzoate is a common intermediate in the anaerobic metabolism of aromatic compounds, documented elsewhere in the UMBBD. There are also many studies of its aerobic metabolism (Harayama et al., 1991 and Sahasrabudhe et al., 1985).
2-chlorobenzoate biodegradation is also included on this pathway map. It is used as a preservative for glues and paints and an intermediate in the manufacture of fungicides, dyes, pharmaceuticals and other organic chemicals.
Organisms known to start this pathway: Aspergillus niger; Azoarcus evansii; Burkholderia cepacia 2CBS; Pseudomonas aeruginosa; Pseudomonas putida; Pseudomonas sp. CPE2; Rhodotorula graminis; Sphingomonas xenophaga SKN.

Reactions in order from the starting compound:
1. benzoate-CoA ligase (EC 6.2.1.25): Benzoate + ATP + CoASH => Benzoyl-CoA + AMP + 2Pi; reference: Egland PG, Gibson J, Harwood CS. J Bacteriol (1995) 177(22): 6545-51.
2. benzoate 1,2-dioxygenase (EC 1.14.12.10): Benzoate + NADH + O2 + H+ => cis-1,6-Dihydroxy-2,4-cyclohexadiene-1-carboxylic acid + NAD+; rule bt0368: 1-carboxy-2-unsubstituted Aromatic to 1-Carboxy-1,2-dihydroxy-2-hydroaromatic; reference: Harayama S, Rekik M, Bairoch A, Neidle EL, Ornston LN. J Bacteriol (1991) 173(23): 7540-8.
3. benzoate 4-monooxygenase (EC 1.14.13.12): Benzoate + NADPH + H+ + O2 => 4-Hydroxybenzoate + NADP+ + H2O; rule bt0013: monosubstituted Benzenoid to Add p-OH; reference: Sahasrabudhe SR, Modi VV. Biochem Int (1985) 10(4): 525-9.
4. 2-halobenzoate 1,2-dioxygenase (EC 1.14.12.13): 2-Chlorobenzoate + NADH + H+ + O2 => Catechol + NAD+ + Cl- + CO2; rule bt0072: 1-Carboxy-2-haloaromatic to 1,2-Dihydroxyaromatic; reference: Fetzner S, Muller R, Lingens F. Biol Chem Hoppe Seyler (1989) 370(11): 1173-82.
5. saccharin dioxygenase (EC 1.14.12.-): Saccharin + NADH + O2 + H+ + 3H+ + 3[O] => Catechol + NAD+ + CO2 + SO42- + NH4+; via [3,7-dihydroxydihydro-1,2-benzisothiazol-3(2H)-one 1,1-dioxide]; rule bt0425: Saccharin to Catechol; reference: Schleheck D, Cook AM. Arch Microbiol (2003) 179(3): 191-6.
6. benzoyl-CoA 2,3-monooxygenase (EC 1.14.13.-): Benzoyl-CoA + NADPH + H+ + O2 => 2,3-Epoxybenzoyl-CoA + NADP+ + H2O; reference: Rather LJ, Knapp B, Haehnel W, Fuchs G. J Biol Chem (2010) 285(27): 20615-24.
7. cis-diol dehydrogenase (EC 1.3.1.25): cis-1,6-Dihydroxy-2,4-cyclohexadiene-1-carboxylic acid + NAD+ => Catechol + NADH + H+ + CO2; rule bt0056: 1-Carboxy-1,2-dihydroxy-2-hydrobenzenoid to Catechol derivative; reference: Jeffrey WH, Cuskey SM, Chapman PJ, Resnick S, Olsen RH. J Bacteriol (1992) 174(15): 4986-96.
8. 2,3-epoxybenzoyl-CoA hydrolase (EC 4.1.2.44): 2,3-Epoxybenzoyl-CoA + 2H2O => 3,4-Dehydroadipyl-CoA semialdehyde + HCOOH; reference: Rather LJ, Knapp B, Haehnel W, Fuchs G. J Biol Chem (2010) 285(27): 20615-24.
9. 3,4-dehydroadipyl-CoA semialdehyde dehydrogenase (EC 1.2.1.77): 3,4-Dehydroadipyl-CoA semialdehyde + NADP+ + H2O => 3,4-Dehydroadipyl-CoA + NADPH + 2H+; rule bt0003: Aldehyde to Carboxylate; reference: Rather LJ, Knapp B, Haehnel W, Fuchs G. J Biol Chem (2010) 285(27): 20615-24.
10. no enzyme named: 3,4-Dehydroadipyl-CoA => Succinyl-CoA + Acetyl-CoA; rule bt0021: 1-Oxo 2- or 3-ene derivative to 1-Oxo-3-hydroxy derivative; rule bt0337: Fatty acid (n) to Fatty acid (n-2); reference: Rather LJ, Knapp B, Haehnel W, Fuchs G. J Biol Chem (2010) 285(27): 20615-24.
Shares reactions with the pathways: Benzoate (anaerobic).

Text map:
                          from the
                     Benzonitrile Pathway
                       Toluene Pathway
                       Biphenyl Pathway
                              |
                              |
              +---------------+---------------+
              |                               |
              v                               v
           Benzoate                       Benzoate
       Pseudomonas putida              Pseudomonas sp.
              |                       Aspergillus niger
              |                      Rhodotorula graminis
              |                               |
              |                               |
              | benzoate                      | benzoate
              | dioxygenase                   | 4-monooxygenase
              |                               |
              v                               v                   to the
    cis-1,6-Dihydroxy-2,4-            4-Hydroxybenzoate ---> 2,4-Dichlorobenzoate
      cyclohexadiene-1-                                           Pathway
       carboxylic acid
              |
              |
              | benzoate cis-diol
              | dehydrogenase
              |
              v
           Catechol <------------------------ 2-Chlorobenzoate
              |         2-chlorobenzoate  Burkholderia cepacia 2CBS
              |         1,2-dioxygenase     Pseudomonas aeruginosa
              |                              Aspergillus niger
              v                             Pseudomonas sp. CPE2
            to the
     Nitrobenzene Pathway